CaMK, MAPK/ERK, and CaN Signaling From L-VSCCs to Transcription
Merits and Limitations of Studying Neuronal Depolarization-Dependent Processes Using Elevated External Potassium. Kira D. A. Rienecker, et al. ASN Neuro. 2020 Jan-Dec;12:1759091420974807. PMC7711227, F2

CaMK, MAPK/ERK, and CaN Signaling From L-VSCCs to Transcription. Signaling pathways initiating from Ca2+ influx at L-type VSCCs leading to transcription in the nucleus. Solid arrows represent intra-somatic interactions. Dashed arrows represent translocation into the nucleus. Black arrows represent the CaMK pathway, orange arrows represent the MAPK/ERK pathway, and blue arrows represent the CaN pathway. Dephosphorylated CRTC1 (in dark blue) translocates into the nucleus, and phosphorylated CRTC1 (in light blue) moves out of the nucleus.

Possible Homo sapiens genes, matched automatically to the figure's text: CRTC1, SRF, SIK1
